Data on one enzyme class from the literature (BRENDA) (part 2 of 2)
Reaction: 2-hydroxymuconate-6-semialdehyde + H2O = formate + 2-oxopent-4-enoate
Substrates and products in Arthrobacter sp.: 1H-3-hydroxy-4-oxoquinaldine + H2O -> ? [Betz 2000]
KM in Arthrobacter sp.: 0.027 mM for 1H-3-Hydroxy-4-oxoquinaldine (His-tagged HOD) [Betz 2000]; 0.0325 mM for 1H-3-Hydroxy-4-oxoquinaldine (mutant S101A) [Betz 2000]; 0.044 mM for 1H-3-Hydroxy-4-oxoquinaldine (mutant D233A) [Betz 2000]
Specific activity in Arthrobacter sp.: 12.1 µmol/min/mg (mutant S101A) [Betz 2000]; 17.6 µmol/min/mg (mutant D233A) [Betz 2000]; 28.1 µmol/min/mg (His-tagged HOD) [Betz 2000]
Variants in Arthrobacter sp.: D233A (residual activity of 62.6%) [Betz 2000]; S101A (residual activity of 43.1%) [Betz 2000]
Molecular weight in Arthrobacter sp.: 31840 Da (sequence analysis) [Betz 2000]
Cloning in Arthrobacter sp.: expression in Escherichia coli XL1-Blue M15 [Betz 2000]
Purification in Arthrobacter sp.: His-tagged HOD purified by Ni2+/NTA affinity chromatography [Betz 2000]
Natural substrates and products in Pseudomonas fluorescens IP01: 2-hydroxy-6-oxo-7-methylocta-2,4-dienoate + H2O -> ? [Saku 2002b]
Substrates and products in Pseudomonas fluorescens IP01: 2-hydroxy-6-oxo-6-phenylhexa-2,4-dienoate + H2O -> ? [Jun 2006a]; 2-hydroxy-6-oxo-7-methylocta-2,4-dienoate + H2O -> ? [Jun 2006a, Jun 2006b]; 2-hydroxy-6-oxohepta-2,4-dienoate + H2O -> ? [Jun 2006a]; 2-hydroxy-6-oxoocta-2,4-dienoate + H2O -> ? [Jun 2006a]; can not hydrolyze 2-hydroxy-6-oxo-6-phenylhexa-2,4-dienoate [Jun 2006a]; 2-hydroxy-6-oxo-6-phenylhexa-2,4-dienoate + H2O -> ? (slight hydrolytic activity) [Saku 2002b]
Substrates and products in Pseudomonas mandelii: no activity with (2E,4E)-2,4-dihydroxy-6-oxonona-2,4-dienedioic acid [Krikstaponis 2018]
Subunits in Pseudomonas mandelii: x * 20000, SDS-PAGE [Krikstaponis 2018]; x * 31200, calculated from amino acid sequence [Krikstaponis 2018]
Cloning in Pseudomonas mandelii: expressed in Escherichia coli BL21 cells [Krikstaponis 2018]
Natural substrates and products in Pseudomonas putida mt-2 / ATCC 33015 / DSM 3931 / NCIB 12182 / NCIMB 12182: enzyme is part of the pathway for the catabolism of toluene and m-xylene and p-xylene [Duggleby 1986]
Substrates and products in Pseudomonas putida mt-2 / ATCC 33015 / DSM 3931 / NCIB 12182 / NCIMB 12182: 2-hydroxy-6-oxohepta-2,4-dienoate + H2O -> ? [Duggleby 1986]; 2-hydroxymuconate semialdehyde + H2O -> formate + 2-oxopent-4-enoate [Duggleby 1986]; 3-methylcatechol ring-fission product + H2O -> ? (meta-cleavage product resulting from the action of catechol 2,3-oxygenase upon 3-methylcatechol) [Duggleby 1986]; catechol ring-fission product + H2O -> ? (meta-cleavage product resulting from the action of catechol 2,3-oxygenase upon catechol) [Duggleby 1986]
Natural substrates and products in Pseudomonas sp. OX1: 2-hydroxy-5-methylmuconate-6-semialdehyde + H2O -> ? [Bertini 2013]; 2-hydroxy-6-oxohepta-2,4-dienoate + H2O -> formate + 2-oxopent-4-enoate [Bertini 2013]
Substrates and products in Pseudomonas sp. OX1: 2-hydroxy-5-methylmuconate-6-semialdehyde + H2O -> ? (prepared from 4-methylcatechol) [Bertini 2013]; 2-hydroxy-6-oxohepta-2,4-dienoate + H2O -> formate + 2-oxopent-4-enoate (prepared from 3-methylcatechol, best substrate) [Bertini 2013]; the enzyme shows the ability to hydrolyze all the three ring cleavage products from catechols although with different efficiency [Bertini 2013]
Cloning in Pseudomonas stutzeri: subcloned in Escherichia coli IPTG inducible vectors [Arenghi 2001]
Application in Pseudomonas stutzeri: molecular biology (the Pseudomonas strutzeri OX1 genes coding for toluene and o-xylene catabolism are organized into at least two operons, the one coding for the phenol catabolism displays a gene order similar to that of the Pseudomonas sp. strain CF600dmp operon, includes HMSH, and is coregulated by the tou operon activator TouR) [Arenghi 2001]
Substrates and products in Pseudomonas fluorescens IPO1: 2-hydroxy-6-oxo-6-phenylhexa-2,4-dienoate + H2O -> ? (slight hydrolysis) [Saku 2002a]; 2-hydroxy-6-oxo-7-methylocta-2,4-dienoate + H2O -> ? [Saku 2002a]; 2-hydroxy-6-oxohepta-2,4-dienoate + H2O -> ? [Saku 2002a]; 2-hydroxy-6-oxoocta-2,4-dienoate + H2O -> ? [Saku 2002a]
Substrates and products in Flavobacterium sp. ATCC 27551: 2-hydroxy-5-methylmuconic semialdehyde + H2O -> ? [Khajamohiddin 2006]; 2-hydroxy-6-oxohepta-2,4-dienoate + H2O -> ? [Khajamohiddin 2006]; 2-hydroxymuconic semialdehyde + H2O -> ? [Khajamohiddin 2006]
Natural substrates and products in Azotobacter vinelandii / Azotobacter vinelandii 206: the non-inducible levels of the enzyme activity appears negligible for metabolic purposes [Sala-Trepat 1971]
Substrates and products in Azotobacter vinelandii / Azotobacter vinelandii 206: 2-hydroxymuconate semialdehyde + H2O -> formate + 2-oxopent-4-enoate [Sala-Trepat 1971]
Natural substrates and products in Pseudomonas sp. AW-2: 2-hydroxymuconate 6-semialdehyde + H2O -> formate + 2-oxopent-4-enoate (metabolism of 2-hydroxymuconate 6-semialdehyde through HMS hydrolase is predominant compared to metabolism by HMS dehydrogenase) [Aoki 1997]
Substrates and products in Pseudomonas sp. AW-2: 2-hydroxymuconate semialdehyde + H2O -> formate + 2-oxopent-4-enoate (2-hydroxymuconate semialdehyde) [Aoki 1997]
Natural substrates and products in Escherichia coli / Escherichia coli JM83: enzyme of salicylate oxidation pathway [Harayama 1987]
Substrates and products in Arthrobacter sp. Rue61a: 1H-3-hydroxy-4-oxoquinaldine + H2O -> ? [Betz 2000]
Substrates and products in Pseudomonas mandelii 7HK4 / Pseudomonas mandelii DSM 107615: no activity with (2E,4E)-2,4-dihydroxy-6-oxonona-2,4-dienedioic acid [Krikstaponis 2018]

Enzyme: EC 3.7.1.9: 2-hydroxymuconate-6-semialdehyde hydrolase.
Protein in Arthrobacter sp.: Rue61a [Betz 2000]
Names used in Arthrobacter sp.: 1H-3-Hydroxy-4-oxoquinaldine 2,4-dioxygenase [Betz 2000]; HOD [Betz 2000]
Protein in Pseudomonas fluorescens IP01: IP01 [Jun 2006a]; cumD (P96965) [Jun 2006b, Saku 2002b]
Protein in Pseudomonas mandelii: studied in [Krikstaponis 2018]
Names used in Pseudomonas mandelii: HcdC [Krikstaponis 2018]; hydroxymuconic semialdehyde hydrolase [Krikstaponis 2018]
Protein in Pseudomonas putida mt-2 / ATCC 33015 / DSM 3931 / NCIB 12182 / NCIMB 12182: studied in [Duggleby 1986]
Protein in Pseudomonas sp. OX1: pheD (G3KFX4) (gene pheD encoded in the phe lower operon of the TOU catabolic pathway) [Bertini 2013]
Protein in Pseudomonas stutzeri: OX1 [Arenghi 2001]
Names used in Pseudomonas stutzeri: 2-hydroxymuconate semialdehyde hydrolase [Arenghi 2001]; HMSH [Arenghi 2001]
Protein in Pseudomonas fluorescens IPO1: IPO1 [Saku 2002a]
Protein in Flavobacterium sp. ATCC 27551: ATCC27551 [Khajamohiddin 2006]
Protein in Azotobacter vinelandii / Azotobacter vinelandii 206: studied in [Sala-Trepat 1971]
Protein in Pseudomonas sp. AW-2: AW-2 [Aoki 1997]
Protein in Escherichia coli / Escherichia coli JM83: JM83 [Harayama 1987]
Protein in Arthrobacter sp. Rue61a: Rue61a [Betz 2000]
Protein in Pseudomonas mandelii 7HK4 / Pseudomonas mandelii DSM 107615: studied in [Krikstaponis 2018]
Protein in Pseudomonas sp. CF 600: CF600 [Nordlund 1990]
Protein in Pseudomonas stutzeri OX1: OX1 [Arenghi 2001]

References:
[Sala-Trepat 1971] Sala-Trepat, J.M.; Evans, W.C. The meta cleavage of catechol by Azotobacter species. 4-Oxalocrotonate pathway (1971), Eur. J. Biochem., 20, 400-413.
[Harayama 1987] Harayama, S.; Rekik, M.; Wasserfallen, A.; Bairoch, A. Evolutionary relationships between catabolic pathways for aromatics: conservation of gene order and nucleotide sequences of catechol oxidation genes of pWW0 and NAH7 plasmids (1987), Mol. Gen. Genet., 210, 241-247.
[Nordlund 1990] Nordlund, I.; Shingler, V. Nucleotide sequences of the meta-cleavage pathway enzymes 2-hydroxymuconic semialdehyde dehydrogenase and 2-hydroxymuconic semialdehyde hydrolase from Pseudomonas CF600 (1990), Biochim. Biophys. Acta, 1049, 227-230.
[Duggleby 1986] Duggleby, C.J.; Williams, P.A. Purification and some properties of the 2-hydroxy-6-oxohepta-2,4-dienoate hydrolase (2-hydroxymuconic semialdehyde hydrolase) encoded by the TOL plasmid pWW0 from Pseudomonas putida mt-2 (1986), J. Gen. Microbiol., 132, 717-726.
[Aoki 1997] Aoki, K.; Kodama, N.; Murakami, S.; Shinke, R. A high level of accumulation of 2-hydroxymuconic 6-semialdehyde from aniline by the transpositional mutant Y-2 of Pseudomonas species AW-2 (1997), Microbiol. Res., 152, 129-135.
[Arenghi 2001] Arenghi, F.L.; Berlanda, D.; Galli, E.; Sello, G.; Barbieri, P. Organization and regulation of meta cleavage pathway genes for toluene and o-xylene derivative degradation in Pseudomonas stutzeri OX1 (2001), Appl. Environ. Microbiol., 67, 3304-3308.
[Khajamohiddin 2006] Khajamohiddin, S.; Babu, P.S.; Chakka, D.; Merrick, M.; Bhaduri, A.; Sowdhamini, R.; Siddavattam, D. A novel meta-cleavage product hydrolase from Flavobacterium sp. ATCC27551 (2006), Biochem. Biophys. Res. Commun., 351, 675-681.
[Jun 2006a] Jun, S.; Fushinobu, S.; Nojiri, H.; Omori, T.; Shoun, H.; Wakagi, T. Improving the catalytic efficiency of a meta-cleavage product hydrolase (CumD) from Pseudomonas fluorescens IP01 (2006), Biochim. Biophys. Acta, 1764, 1159-1166.
[Betz 2000] Betz, A.; Facey, S.J.; Hauer, B.; Tshisuaka, B.; Lingens, F. Molecular cloning, sequencing, expression, and site-directed mutagenesis of the 1H-3-hydroxy-4-oxoquinaldine 2,4-dioxygenase gene from Arthrobacter spec. Rue61a (2000), J. Basic Microbiol., 40, 7-23.
[Saku 2002a] Saku, T.; Fushinobu, S.; Jun, J.S.; Ikeda, N.; Nojiri, H.; Yamane, H.; Omori, T.; Wakagi, T. Purification, characterization, and steady-state kinetics of a meta-cleavage compound hydrolase from Pseudomonas fluorescens IPO1 (2002), J. Biosci. Bioeng., 93, 568-574.
[Bertini 2013] Bertini, L.; Cafaro, V.; Proietti, S.; Caporale, C.; Capasso, P.; Caruso, C.; Di Donato, A. Deepening TOL and TOU catabolic pathways of Pseudomonas sp. OX1: cloning, sequencing and characterization of the lower pathways (2013), Biochimie, 95, 241-250.
[Jun 2006b] Jun, S.Y.; Fushinobu, S.; Nojiri, H.; Omori, T.; Shoun, H.; Wakagi, T. Improving the catalytic efficiency of a meta-cleavage product hydrolase (CumD) from Pseudomonas fluorescens IP01 (2006), Biochim. Biophys. Acta, 1764, 1159-1166 .
[Saku 2002b] Saku, T.; Fushinobu, S.; Jun, S.; Ikeda, N.; Nojiri, H.; Yamane, H.; Omori, T.; Wakagi, T. Purification, characterization, and steady-state kinetics of a meta-cleavage compound hydrolase from Pseudomonas fluorescens IP01 (2002), J. Biosci. Bioeng., 93, 568-574 .
[Krikstaponis 2018] Krikstaponis, A.; Meskys, R. Biodegradation of 7-Hydroxycoumarin in Pseudomonas mandelii 7HK4 via ipso-hydroxylation of 3-(2,4-dihydroxyphenyl)-propionic acid (2018), Molecules, 23, 2613 .